Organism: Homo sapiens
EC: 1.16.3.1
Location: Membrane; Single-pass type I membrane protein (Potential)
General function: Involved in copper ion binding
Specific function: May function as a ferroxidase for ferrous (II) to ferric ion (III) conversion and may be involved in copper transport and homeostasis. Implicated in iron homeostasis and may mediate iron efflux associated to ferroportin 1
Domains: Cu-oxidase_2 (PF07731), Cu-oxidase_3 (PF07732)

Associated metabolites:
Copper; Fe2+

Gene Ontology:
Function: cation binding; metal ion binding; binding; catalytic activity; transition metal ion binding; oxidoreductase activity; ion binding; copper ion binding
Process: oxidation reduction; metabolic process

References:
PMID 15489334, PMID 15772651, PMID 12168954, PMID 12975309, PMID 9734811, PMID 11932491

Protein: Hephaestin (gene HEPH, UniProt Q9BQS7, HMDBP08247)